# Inositol-1,4,5-trisphosphate 5-phosphatase 4 (INP54, YOL065C, UniProt Q08227)

Organism: Saccharomyces cerevisiae S288C
EC: 3.1.3.36
Location: Endoplasmic reticulum membrane; Peripheral membrane protein; Cytoplasmic side
General function: Involved in inositol or phosphatidylinositol phosphatase activity
Specific function: Regulates the phosphatidylinositol (4,5)-diphosphate levels on the cytoplasmic surface of the endoplasmic reticulum and thereby regulates secretion

## Reactions
water + 1D-myo-inositol 4,5-bisphosphate <=> phosphate + 1-phosphatidyl-1D-myo-inositol 4-phosphate + hydron

## Pathways
Inositol phosphate metabolism (PW002495); Inositol phosphate metabolism (ec00562)

## Metabolites
hydron; water; phosphate

## Gene Ontology
Function: hydrolase activity; hydrolase activity, acting on ester bonds; phosphoric ester hydrolase activity; phosphatase activity; inositol or phosphatidylinositol phosphatase activity; catalytic activity

## References
PMID 9169874, PMID 10660045, PMID 11116155, PMID 14562106, PMID 18407956